Reaction: NAD(P) + a long-chain fatty aldehyde + a soluble [acyl-carrier protein] = NAD(P)H + a long-chain fatty acyl-[acyl-carrier protein]
Not balanced or not checked.
Compounds:
- NAD(P) (MNXM137; metacycM:NAD-P-OR-NOP), C21H25N7O14P2*, charge -1, SMILES [*]O[C@@H]1[C@H](O)[C@@H](COP(=O)([O-])OP(=O)([O-])OC[C@H]2O[C@@H]([N+]3=CC=CC(C(N)=O)=C3)[C@H](O)[C@@H]2O)O[C@H]1N1C=NC2=C(N)N=CN=C21
- a long-chain fatty aldehyde (MNXM726973; metacycM:Long-Chain-Aldehydes), C13H25O*, charge 0, SMILES [*]CCCCCCCCCCCCC=O
- a soluble [acyl-carrier protein] (MNXM740695; metacycM:ACP), C14H25N3O8PS*2, charge -1, SMILES [*]N[C@@H](COP(=O)([O-])OCC(C)(C)[C@@H](O)C(=O)NCCC(=O)NCCS)C([*])=O
- NAD(P)H (MNXM162231; metacycM:NADH-P-OR-NOP), C21H26N7O14P2*, charge -2, SMILES [*]O[C@@H]1[C@H](O)[C@@H](COP(=O)([O-])OP(=O)([O-])OC[C@H]2O[C@@H](N3C=CCC(C(N)=O)=C3)[C@H](O)[C@@H]2O)O[C@H]1N1C=NC2=C1N=CN=C2N
- a long-chain fatty acyl-[acyl-carrier protein] (MNXM730372; metacycM:Long-Chain-Acyl-ACPs), C27H48N3O9PS*3, charge -1, SMILES [*]CCCCCCCCCCCCC(=O)SCCNC(=O)CCNC(=O)[C@H](O)C(C)(C)COP(=O)([O-])OC[C@H](N[*])C([*])=O

The same reaction in each source database:
- MetaCyc: a long-chain fatty aldehyde + a soluble [acyl-carrier protein] + NAD(P)+ <= a long-chain fatty acyl-[acyl-carrier protein] + NAD(P)H + H+

Names: long-chain acyl-[acyl-carrier-protein] reductase
EC numbers: 1.2.1.80 (long-chain acyl-[acyl-carrier-protein] reductase)
Source identifiers: MetaCyc RXN-11706
MetaNetX MNXR117105
